Organism: Homo sapiens
Source: CORUM
Purification: affinity chromatography technology; molecular sieving; ion exchange chromatography
Reference: PMID 17620012

Subunits (23):
- ACTB (actin beta): Actin, cytoplasmic 1
- API5 (apoptosis inhibitor 5): Apoptosis inhibitor 5
- C1QBP (complement C1q binding protein): Complement component 1 Q subcomponent-binding protein, mitochondrial
- CKB (creatine kinase B): Creatine kinase B-type
- DDX39A (DExD-box helicase 39A): ATP-dependent RNA helicase DDX39A
- EMD (emerin): Emerin
- H1-1 (H1.1 linker histone, cluster member): Histone H1.1
- HDGF (heparin binding growth factor): Hepatoma-derived growth factor
- HNRNPK (heterogeneous nuclear ribonucleoprotein K): Heterogeneous nuclear ribonucleoprotein K
- HNRNPL (heterogeneous nuclear ribonucleoprotein L): Heterogeneous nuclear ribonucleoprotein L
- HNRNPU (heterogeneous nuclear ribonucleoprotein U): Heterogeneous nuclear ribonucleoprotein U
- ILF3 (interleukin enhancer binding factor 3): Interleukin enhancer-binding factor 3
- IQGAP1 (IQ motif containing GTPase activating protein 1): Ras GTPase-activating-like protein IQGAP1
- LEMD3 (LEM domain containing 3): Inner nuclear membrane protein Man1
- LMNB1 (lamin B1): Lamin-B1
- LSM8 (LSM8 homolog, U6 small nuclear RNA associated): U6 snRNA-associated Sm-like protein LSm8
- NMI (N-myc and STAT interactor): N-myc-interactor
- PDCD4 (programmed cell death 4): Programmed cell death protein 4
- RBL2 (RB transcriptional corepressor like 2): Retinoblastoma-like protein 2
- SNRPD1 (small nuclear ribonucleoprotein D1 polypeptide): Small nuclear ribonucleoprotein Sm D1
- THRA (thyroid hormone receptor alpha): Thyroid hormone receptor alpha
- YWHAE (tyrosine 3-monooxygenase/tryptophan 5-monooxygenase activation protein epsilon): 14-3-3 protein epsilon
- YWHAQ (tyrosine 3-monooxygenase/tryptophan 5-monooxygenase activation protein theta): 14-3-3 protein theta

Complex: Emerin complex 52
Complexes are named on the basis of their S300 elution fraction number. Subunits 8-23 were identified via LCMS/MS analysis.
Functions: nucleus; RNA processing; intracellular signal transduction
Disease: Emerin is involved in Emery-Dreifuss muscular dystrophy (EDMD).
